Tetrahomomethionine (cpd17415) in ModelSEED biochemistry

formula C9H19NO2S, charge 0; SMILES CSCCCCCC[C@H]([NH3+])C(=O)[O-]; InChIKey NBXNZQFZGOQQPE-QMMMGPOBSA-N

Synonyms: (2S)-2-azaniumyl-8-(methylsulfanyl)octanoate; 2-amino-8-(methylsulfanyl)octanoic acid; L-tetrahomomethionine

KEGG C17225; MetaCyc CPDQT-349; ChEBI 134634

Formed in:
- L-Amino acid + 8-Methylthio-2-octanoic acid <=> 2-Oxo acid + Tetrahomomethionine (rxn14125, EC 2.6.1.-)
- 8-Methylthio-2-octanoic acid + Amino-Acids-20 <=> Tetrahomomethionine + 2-Oxo-carboxylates (rxn27071, EC 2.6.1.-)
Consumed in:
- 2 NADPH + 2 O2 + 2 H+ + Tetrahomomethionine => 3 H2O + 2 NADP + CO2 + 7-Methylthioheptanaldoxime (rxn14305, EC 1.14.13.-)
- NADPH + O2 + Tetrahomomethionine => H2O + NADP + N-hydroxy-tetrahomomethionine (rxn23292, EC 1.14.13.-)
- O2 + Tetrahomomethionine + Reduced flavin <=> H2O + 2 H+ + Flavin + N-hydroxy-tetrahomomethionine (rxn45462)
- 2 O2 + Tetrahomomethionine + 2 Reduced flavin <=> 3 H2O + CO2 + 2 H+ + 2 Flavin + 7-Methylthioheptanaldoxime (rxn46186)
- O2 + Tetrahomomethionine + reduced [NADPH--hemoprotein reductase] <=> H2O + 2 H+ + N-hydroxy-tetrahomomethionine + oxidized [NADPH--hemoprotein reductase] (rxn49702)
- 2 O2 + Tetrahomomethionine + 2 reduced [NADPH--hemoprotein reductase] <=> 3 H2O + CO2 + 2 H+ + 7-Methylthioheptanaldoxime + 2 oxidized [NADPH--hemoprotein reductase] (rxn50157)